POLA1 (polymerase (DNA directed), alpha 1, catalytic subunit)
Signalling relations curated in SPIKE. Organism: Homo sapiens.

Member of: POLA (complex)
Upstream: E2F3 activates (+) POLA1 by transcription regulation. Generated from Curie catalysis cre1081 and reaction () [Calzone 2008, PMID 18319725]
Upstream: E2F4 inhibits (-) POLA1 by transcription regulation. Generated from Curie catalysis cre1151 and reaction () [Calzone 2008, PMID 18319725]
Upstream: MCM10 activates (+) POLA1 by physical interaction [Ricke 2004, PMID 15494305]
Upstream: TOPBP1 activates (+) POLA1 [Yan 2009, PMID 19652550]
Upstream: E2F1 activates (+) POLA1 by transcription regulation [Kel AE 2001, PMID 11491305]
Interacts with: POLA2 (Y2H) [PMID 17145710]; PRIM1 (Y2H) [PMID 17145710]; PRIM2 (Y2H) [PMID 17145710]; SMC1A (Y2H) [PMID 16438930, 17145710]; RPA1 [PMID 17666013]; ENOPH1 (Y2H) [PMID 10873756]; TP53 (IP) [PMID 16713569]